Pathway: fatty acid beta-oxidation
Organism: Pseudomonas aeruginosa (strain LESB58)

Class: Lipid metabolism

Member: Fatty acid oxidation complex subunit alpha, gene fadB (PLES_20481), UniProt B7UYR6, EC 4.2.1.17, 5.1.2.3, 5.3.3.8, 1.1.1.35
  a (3S)-3-hydroxyacyl-CoA + NAD(+) = a 3-oxoacyl-CoA + NADH + H(+) [RHEA:22432]
  a (3S)-3-hydroxyacyl-CoA = a (2E)-enoyl-CoA + H2O [RHEA:16105]
  a 4-saturated-(3S)-3-hydroxyacyl-CoA = a (3E)-enoyl-CoA + H2O [RHEA:20724]
  (3S)-3-hydroxybutanoyl-CoA = (3R)-3-hydroxybutanoyl-CoA [RHEA:21760]
  a (3Z)-enoyl-CoA = a 4-saturated (2E)-enoyl-CoA [RHEA:45900]
  a (3E)-enoyl-CoA = a 4-saturated (2E)-enoyl-CoA [RHEA:45228]
  Evidence for the pathway: by sequence model
